MNXR140608: reaction in the MetaNetX namespace

Reaction: O-[5-(oxidonitroso)-4-oxocyclohex-2-en-1-ylidenenitroso]oxidanidolate (MNXM1101957) + NADP(+) (MNXM5) = 2,4-dinitrophenol (MNXM34532) + NADPH (MNXM738702)
Mass and charge balanced.
EC numbers: 1.7.1

The same reaction in each source database:
- MetaCyc RXN-16304: 2,4-dinitrophenol + NADPH => O-[5-(oxidonitroso)-4-oxocyclohex-2-en-1-ylidenenitroso]oxidanidolate + NADP+
